One subsystem of iIS312_Trypomastigote, a genome-scale metabolic model of Trypanosoma cruzi Dm28c: 1 reaction and 1 gene.

reaction | equation | compartment | EC | gene rule | PMID
3-hydroxyacyl-CoA dehydrogenase | 3-Hydroxy-2-methylpropanoate + Nicotinamide adenine dinucleotide → H+ + S Methylmalonate semialdehyde + Nicotinamide adenine dinucleotide - reduced | mitochondria | - | TCDM_04758 | - Closed in the default model.

Subsystem: *Caprolactam Degradation